Gluconeogenesis in Xanthomonas oryzae pv. oryzae (strain PXO99A)

Class: Carbohydrate biosynthesis

Member: Fructose-1,6-bisphosphatase class 1, gene fbp (PXO_03469), UniProt B2SUX7, EC 3.1.3.11
  beta-D-fructose 1,6-bisphosphate + H2O = beta-D-fructose 6-phosphate + phosphate [RHEA:11064]
  Cofactors: Mg(2+)
  Location: Cytoplasm
  Evidence for the pathway: by sequence model
Member: Glucose-6-phosphate isomerase, gene pgi (PXO_00687), UniProt B2SJM1, EC 5.3.1.9
  alpha-D-glucose 6-phosphate = beta-D-fructose 6-phosphate [RHEA:11816]
  Location: Cytoplasm
  Evidence for the pathway: by sequence model
Member: Triosephosphate isomerase, gene tpiA (PXO_01285), UniProt B2SVM1, EC 5.3.1.1
  D-glyceraldehyde 3-phosphate = dihydroxyacetone phosphate [RHEA:18585]
  Location: Cytoplasm
  Evidence for the pathway: by sequence model
